Organism: Homo sapiens
Source: OmniPath curated transcription factor targets

Targets, with the resources that list them (1):
- TP53 (tumor protein p53): CollecTRI, TRRUST; PMID 21617703

Transcription factor: RUVBL1 (RuvB like AAA ATPase 1)
